SAC3 family protein LENG8/THP3
KEGG ortholog K23802
Symbol: LENG8, THP3

Functional classification:
KEGG Orthology (KO) > Brite Hierarchies > Protein families: genetic information processing > Messenger RNA biogenesis
Messenger RNA biogenesis > Eukaryotic type > mRNA surveillance and transport factors > Transport factors > Other transport factors

Genes in model organisms:
Homo sapiens (human): LENG8
Mus musculus (house mouse): Leng8
Drosophila melanogaster (fruit fly): CG6700
Saccharomyces cerevisiae (budding yeast): THP3
Arabidopsis thaliana (thale cress): SAC3A
Rattus norvegicus (rat): Leng8
Danio rerio (zebrafish): leng8
Schizosaccharomyces pombe (fission yeast): iss9

Cross-references:
COG: COG5079
TC: 3.A.22.1

References:
Wilmes GM et al. A genetic interaction map of RNA-processing factors reveals links between Sem1/Dss1-containing complexes and mRNA export and splicing. Mol Cell 32:735-46 (2008) doi:10.1016/j.molcel.2008.11.012
